C5 (Homo sapiens): relations recorded in Comparative Toxicogenomics Database
Pathway Commons computed the links between genes from records about chemicals. Many just mean that two genes share a chemical or a treatment in the cited papers.

C5 catalyses a step that precedes the step catalysed by ALOX5 [PMID 10477617, 11325678]; SOD2 [PMID 10947063, 15964507, 16619034, 17895890, 18930813, 19265433 and 2 more].
C5 changes the state of AKT1; ALG2 [PMID 18997320, 19284563, 19346296]; ALOX5 [PMID 7577949, 19284563, 19346296]; ALPP [PMID 16815919, 19284563, 19346296]; ANXA5 [PMID 11578147, 16076491, 19284563, 19346296]; AOC1 [PMID 12072962, 19284563, 19346296]; BID [PMID 19284563, 19346296]; CALM1 [PMID 15381065, 15628869, 19284563, 19346296]; CAPN1 [PMID 19284563, 19346296, 31398423]; CASR [PMID 19284563, 19346296]; CCL2 [PMID 10947063, 19158351]; CDK5R1 [PMID 18242949, 19284563, 19346296]; CP [PMID 17242517, 19284563, 19346296]; CSF2 [PMID 10477617, 15136573]; EPO [PMID 18776917]; F8 [PMID 11513607, 19284563, 19346296]; GABBR1 [PMID 15627515, 19284563, 19346296]; GABBR2 [PMID 15627515, 19284563, 19346296]; GAST [PMID 9277405, 19284563, 19346296]; IL12A; IL12B; IL1B [PMID 19284563, 19346296, 21320518]; IL2 [PMID 19284563, 19346296, 21320518]; ITGAM [PMID 7473568, 10477617]; ITGB1BP2 [PMID 19284563, 19346296, 23184943].
C5 changes the state of ITGB2 [PMID 7473568, 10477617]; ITIH1 [PMID 16768462, 19284563, 19346296]; ITIH2 [PMID 16768462, 19284563, 19346296]; LTB4R [PMID 7473568, 10477617]; LTB4R2 [PMID 10477617, 11006272]; MAPK1 [PMID 18776917]; MAPK3 [PMID 18776917]; MARCO [PMID 18836211, 19284563, 19346296]; MGP [PMID 18369157, 19284563, 19346296]; MMP2 [PMID 19284563, 19346296, 22314268]; MMP9 [PMID 19284563, 19346296, 22314268]; OCLN [PMID 11054866, 19284563, 19346296]; PCDH19 [PMID 18469813, 19284563, 19346296]; PPARA [PMID 10403814, 10477617, 12009843, 15491415]; PRL [PMID 6197504, 19284563, 19346296]; PRLR [PMID 6197504, 19284563, 19346296]; PTK2 [PMID 10640419, 11054866, 19284563, 19346296, 29803841]; RYR1 [PMID 15381065, 15628869, 19284563, 19346296]; S100A13 [PMID 16766622, 19284563, 19346296]; S100A2 [PMID 17239974, 19284563, 19346296]; S100A8 [PMID 17050004, 19284563, 19346296]; S100A9 [PMID 17050004, 19284563, 19346296]; SERPINE1 [PMID 10947063, 11681624]; SOD1 [PMID 19284563, 19346296]; SUGT1 [PMID 19284563, 19346296, 23184943].
C5 changes the state of TGFB1 [PMID 10947063, 19268487]; TJP1 [PMID 11054866, 19284563, 19346296]; TNFAIP6 [PMID 16768462, 19284563, 19346296]; TNNC1 [PMID 18212018, 19284563, 19346296]; UMOD [PMID 19284563, 19346296, 35263610]; WNT5A [PMID 19284563, 19346296, 24658506].
C5 controls consumption of diquat [PMID 10947063]; paraquat [PMID 10947063].
C5 controls expression of CCL3; IL12A; IL12B; IL1B; IL23A; IL6; TNF.
C5 controls production of Ca ++ [PMID 19284563, 19346296]; leukotriene B4 [PMID 10477617]; superoxide [PMID 10947063].
C5 has its expression controlled by INS [PMID 28628672]; NOG [PMID 27188386]; TNF.
C5 has its state changed by ABCG2 [PMID 23896426, 37660740]; ARSB [PMID 18434646, 29794138]; ATOX1 [PMID 23896426, 32278528]; ATP7A [PMID 11350187, 14985339, 15467011, 15923132, 21336677, 23345593 and 5 more]; ATP7B [PMID 16549536, 23896426, 24368744, 24522273, 32278528]; BCL2 [PMID 10777245, 15449323]; CA1 [PMID 23720494, 23896426]; CLDN3 [PMID 23053666, 23896426]; CLDN4 [PMID 23053666, 23896426]; CR1 [PMID 9250166]; EGF [PMID 1502195, 23896426]; ESR1 [PMID 23896426, 31689473]; GCLC [PMID 23896426]; HSPA1B [PMID 16513158, 23896426]; IFNA1 [PMID 16005709, 23896426]; IFNA13 [PMID 16005709, 23896426]; IFNG [PMID 19306086, 23896426]; IL1A [PMID 1502195, 9278552, 23896426]; IL1B [PMID 1502195, 23896426]; IL6 [PMID 16513158, 20471814, 21333594, 23896426]; LEP [PMID 10965932, 23896426]; MCOLN1 [PMID 20864526, 23896426]; MIR182 [PMID 22045813, 23896426]; MIR183 [PMID 22045813, 23896426]; MIR96 [PMID 22045813, 23896426].
C5 has its state changed by MT1A [PMID 22995156, 23896426]; MT2A [PMID 20303360, 21328412, 23896426]; MTHFR [PMID 23896426, 24583748]; NBDY [PMID 23720494, 23896426]; NGB [PMID 19154338, 23896426]; PPCDC [PMID 23720494, 23896426]; PSEN1 [PMID 21239495, 23896426]; SCO1 [PMID 21563821, 23896426]; SCO2 [PMID 21563821, 23345593, 23896426]; SELENBP1 [PMID 23720494, 23896426]; SLC11A2 [PMID 12388109, 19306086, 22562489, 23896426, 28904291]; SLC23A1 [PMID 10777245, 20519558]; SLC23A2 [PMID 10777245]; SLC30A1 [PMID 18615482, 23896426]; SLC30A2 [PMID 17065149, 17126599, 17349999, 19494234, 19496757, 23896426]; SLC30A3 [PMID 17349999, 23896426]; SLC30A5 [PMID 17234632, 23896426]; SLC30A8 [PMID 16984975, 23896426]; SLC31A1 [PMID 23896426, 25594011, 32278528]; SLC31A2 [PMID 23896426, 24522273]; SLC39A1 [PMID 11301334, 12888280, 14525987, 15322118, 17126599, 23896426 and 1 more]; SLC39A14 [PMID 23896426, 28904291]; SLC39A4 [PMID 12801924, 14709598, 15322118, 17126599, 17202136, 23896426]; SLC39A6 [PMID 12839489, 17126599, 18272141, 23896426]; SLC39A8 [PMID 18390834, 22345571, 23896426, 26102734, 34822840].
C5 has its state changed by SLC47A1 [PMID 23896426, 27871888]; SLC47A2 [PMID 23896426, 27871888]; SLC8A1 [PMID 10329968, 23896426]; SMIM1 [PMID 23720494, 23896426]; TNF [PMID 7532385, 16513158, 19306086, 22345571, 23896426]; TRPM7 [PMID 23896426, 30770447, 32080757]; TRPV5 [PMID 23896426, 23968883]; TRPV6 [PMID 21146870, 23896426, 23968883].
C5 is affected by 1-naphthyl isothiocyanate [PMID 27344345]; 2,3,7,8-tetrachlorodibenzodioxine [PMID 11489354, 15056799, 20106945, 32109520]; 2-(2-amino-3-methoxyphenyl)chromen-4-one [PMID 16116186, 19346296]; 2-palmitoylglycerol [PMID 37199045]; 3'-amino-3'-deoxy-N(6),N(6)-dimethyladenosine; 3-isobutyl-1-methyl-7H-xanthine [PMID 28628672]; 5-aza-2'-deoxycytidine [PMID 23300844]; Arsenic [PMID 32525701]; Arsenic Trioxide [PMID 27829220, 29633893]; Ca ++ [PMID 19284563]; Copper [PMID 20971185]; Enterolactone [PMID 19167446]; L-ascorbic acid [PMID 10777245]; N(alpha)-methyl-L-tryptophan [PMID 31054353]; N,N-dimethylsphingosine [PMID 19284563]; N-Nitrosopyrrolidine [PMID 32234424]; O-methyleugenol [PMID 32234424]; Resveratrol [PMID 18776917, 19284563, 19346296]; Silver [PMID 22342292]; T-2 toxin [PMID 34581912]; Zinc deficiency; aflatoxin B1 [PMID 20106945, 27153756]; all-trans-retinoic acid [PMID 33167477]; aristolochic acid A [PMID 33212167]; benzene [PMID 33064461].
C5 is affected by benzo[a]pyrene [PMID 22316170, 32234424]; bis(2-ethylhexyl) phthalate [PMID 31163220]; bisphenol A [PMID 24534842, 25181051, 25912373, 28628672, 31601247, 32145629 and 1 more]; butan-1-ol [PMID 19284563, 19346296]; butanal [PMID 26079696]; cadmium atom; cannabidiol [PMID 31250491]; cannabinoid [PMID 31250491]; chondroitin sulfate [PMID 18434646]; cisplatin [PMID 23300844]; cobalt dichloride [PMID 19376846, 24386269]; copper(II) sulfate [PMID 19549813]; coumarin [PMID 35688186]; coumestrol [PMID 19167446]; crocidolite asbestos [PMID 10777245, 25351596, 29553831]; cyclosporin A [PMID 20106945, 21632981, 25562108, 27989131]; desferrioxamine B [PMID 10777245]; dexamethasone [PMID 18776917, 28628672]; dicrotophos [PMID 28302478]; dithionite(2-) [PMID 10777245]; dorsomorphin [PMID 27188386]; endocannabinoid [PMID 30102254]; entinostat [PMID 26272509, 27188386]; ethylene glycol [PMID 10777245]; ethylene glycol bis(2-aminoethyl)tetraacetic acid [PMID 10777245].
C5 is affected by fullerene [PMID 22342292]; fulvestrant [PMID 31601247]; heparin [PMID 7948777]; indometacin [PMID 28628672]; ivermectin [PMID 32959892]; lead(0) [PMID 19921347]; methotrexate [PMID 17400583]; methylmercury chloride [PMID 28001369]; nickel atom; olanzapine [PMID 25821032]; paracetamol [PMID 26690555, 29067470]; parthenolide [PMID 19284563]; perfluorooctanoic acid [PMID 26879310]; picoxystrobin [PMID 33512557]; poly(styrene) [PMID 19428933]; quercetin [PMID 21632981]; silicon dioxide [PMID 25351596, 25895662, 28425640]; sodium arsenite [PMID 29301061, 29361514]; sunitinib [PMID 31533062]; temozolomide [PMID 31758290]; tert-butyl hydroperoxide [PMID 15336504]; thapsigargin [PMID 22378314]; theophylline [PMID 10947063]; titanium dioxide [PMID 19695317, 20005940, 22342292]; valproic acid [PMID 28001369, 29154799].
C5 is affected by wortmannin [PMID 16116186].
C5 is in a complex with C5AR2; C9.